Organism: Homo sapiens

Subunits:
AF4/FMR2 family member 1 (AFF1, UniProt P51825)
Chromobox protein homolog 8 (CBX8, UniProt Q9HC52). Component of a Polycomb group (PcG) multiprotein PRC1-like complex, a complex class required to maintain the transcriptionally repressive state of many genes, including Hox genes, throughout development. PcG PRC1 complex acts via chromatin remodeling and modification of histones; it mediates monoubiquitination of histone H2A 'Lys-119', rendering chromatin heritably changed in its expressibility.
Protein ENL (MLLT1, UniProt Q03111). Component of the super elongation complex (SEC), a complex required to increase the catalytic rate of RNA polymerase II transcription by suppressing transient pausing by the polymerase at multiple sites along the DNA.

Enzyme or complex: AFF1-MLLT1-CBX8 complex